Compound: Aknadicine
KEGG compound C09325

[Properties]
Formula: C19H23NO5
Exact mass: 345.1576
Mol weight: 345.39

[Classification]
Phytochemical compounds > Alkaloids > Alkaloids derived from tyrosine > Isoquinoline alkaloids

[Cross-references]
CAS: 24148-89-8
PubChem: 11516
ChEBI: 2529
KNApSAcK: C00001793
NIKKAJI: J866.403J
